Regulog: BioR - Rhizobiales
Species: Rhizobiales
Database: RegPrecise 3
Biological process: Biotin biosynthesis
Regulator family: GntR/Others
Regulator type: Transcription factor
Regulation mode: repressor
Genomes: Mesorhizobium loti MAFF303099 (2 genes); Rhizobium sp. NGR234 (5 genes); Brucella melitensis 16M (7 genes); Agrobacterium tumefaciens str. C58 (Cereon) (5 genes); Bradyrhizobium japonicum USDA 110 (6 genes); Bradyrhizobium sp. BTAi1 (5 genes); Azorhizobium caulinodans ORS 571 (3 genes)
Most common sites: TTATCTATAA, CTATAGATAA, TTATCTACAA, TTATCTATTA, TTATCGATGA, TTGTAGATAA

Regulated gene orthologs, most conserved first:
- bioB (Biotin synthase (EC 2.8.1.6)): 6 of 7 genomes (NGR_c25140, BMEII0775, Atu3997, blr2095, BBta_2776, AZC_0361)
- bioR (Biotin metabolism regulatory protein BioR, GntR family): 5 of 7 genomes (mlr7428, BMEI0320, bll2094, BBta_2775, AZC_0363)
- bioF (8-amino-7-oxononanoate synthase (EC 2.3.1.47)): 5 of 7 genomes (NGR_c25130, BMEII0776, Atu3998, blr2097, BBta_2777)
- bioD (Dethiobiotin synthetase (EC 6.3.3.3)): 5 of 7 genomes (NGR_c25120, BMEII0777, Atu3999, blr2098, BBta_2778)
- bioA (Adenosylmethionine-8-amino-7-oxononanoate aminotransferase (EC 2.6.1.62)): 5 of 7 genomes (NGR_c25110, BMEII0778, Atu4000, blr2099, BBta_2779)
- bioY (Substrate-specific component BioY of biotin ECF transporter): 3 of 7 genomes (mlr7429, BMEI0319, AZC_0362)
- bioZ (Biotin synthesis protein bioZ): 3 of 7 genomes (NGR_c25100, BMEII0779, Atu4001)
- panD (Aspartate 1-decarboxylase (EC 4.1.1.11)): 1 of 7 genomes (blr2096)
